Rdh7 (MGI:MGI:1860517)
GO-CAM causal activity model. Organism: Mus musculus.

Annotated activities:
- Rdh7 has catalytic activity [sequence similarity: PMID 10876094]